Enzyme: beta-1,3-galactosyl-O-glycosyl-glycoprotein beta-1,3-N-acetylglucosaminyltransferase
EC 2.4.1.146
Class: Transferases > Glycosyltransferases > Hexosyltransferases
Systematic name: UDP-N-acetyl-alpha-D-glucosamine:3-O-{beta-D-galactosyl-(1->3)-[N-acetyl-beta-D-glucosaminyl-(1->6)]-N-acetyl-alpha-D-galactosaminyl}-L-seryl/threonyl-[protein] 3-beta-N-acetyl-D-glucosaminyltransferase (configuration-inverting)
Also called: O-glycosyl-oligosaccharide-glycoprotein N-acetylglucosaminyltransferase II; uridine diphosphoacetylglucosamine-mucin beta(1->3)-acetylglucosaminyltransferase (elongating); elongation 3beta-GalNAc-transferase; UDP-N-acetyl-D-glucosamine:O-glycosyl-glycoprotein (N-acetyl-D-glucosamine to beta-D-galactose of beta-D-galactosyl-1,3-(N-acetyl-D-glucosaminyl-1,6)-N-acetyl-D-galactosaminyl-R) beta-1,3-N-acetyl-D-glucosaminyltransferase; UDP-N-acetyl-D-glucosamine:beta-D-galactosyl-(1->3)-[N-acetyl-D-glucosaminyl-(1->6)]-N-acetyl-D-galactosaminyl-R 3-beta-N-acetyl-D-glucosaminyltransferase; B3GNT3 (gene name)

[Reaction]
  UDP-N-acetyl-alpha-D-glucosamine + 3-O-{beta-D-galactosyl-(1->3)-[N-acetyl-beta-D-glucosaminyl-(1->6)]-N-acetyl-alpha-D-galactosaminyl}-L-seryl/threonyl-[protein] = UDP + 3-O-{N-acetyl-beta-D-glucosaminyl-(1->3)-beta-D-galactosyl-(1->3)-[N-acetyl-beta-D-glucosaminyl-(1->6)]-N-acetyl-alpha-D-galactosaminyl}-L-seryl/threonyl-[protein]

[Reactions in KEGG]
  UDP-N-acetyl-D-glucosamine + G00025 <=> UDP + G00209 (R05901)
  UDP-N-acetyl-alpha-D-glucosamine + beta-D-Galactosyl-1,3-(N-acetyl-beta-D-glucosaminyl-1,6)-N-acetyl-D-galactosaminyl-R <=> UDP + N-Acetyl-beta-D-glucosaminyl-1,3-beta-D-galactosyl-1,3-(N-acetyl-beta-D-glucosaminyl-1,6)-N-acetyl-D-galactosaminyl-R (R04636)

[Substrates]
  UDP-N-acetyl-alpha-D-glucosamine; 3-O-{beta-D-galactosyl-(1->3)-[N-acetyl-beta-D-glucosaminyl-(1->6)]-N-acetyl-alpha-D-galactosaminyl}-L-seryl/threonyl-[protein]

[Products]
  UDP; 3-O-{N-acetyl-beta-D-glucosaminyl-(1->3)-beta-D-galactosyl-(1->3)-[N-acetyl-beta-D-glucosaminyl-(1->6)]-N-acetyl-alpha-D-galactosaminyl}-L-seryl/threonyl-[protein]

[Comment]
  The enzyme catalyses the addition of N-acetyl-alpha-D-glucosamine to the core 2 structure of O-glycans.

[Orthologs]
  beta-1,3-N-acetylglucosaminyltransferase 3 (B3GNT3, K07970): human B3GNT3

[History]
  EC 2.4.1.146 created 1984, modified 2018

[References]
  Brockhausen I et al. The separation by liquid chromatography (under elevated pressure) of phenyl, benzyl, and O-nitrophenyl glycosides of oligosaccharides. Analysis of substrates and products for four N-acetyl-D-glucosaminyl-transferases involved in mucin synthesis. Carbohydr Res 120:3-16 (1983) PMID:6226356
  Shiraishi N et al. Identification and characterization of three novel beta 1,3-N-acetylglucosaminyltransferases structurally related to the beta 1,3-galactosyltransferase family. J Biol Chem 276:3498-507 (2001) PMID:11042166
